Reaction: H(+) + fumarate + L-arginine = Argininosuccinic acid
Mass and charge balanced.
Compounds:
- H(+) (MNXM1; mnx:PROTON), H, charge 1, SMILES [H+]
- fumarate (MNXM737340; chebi:29806), C4H2O4, charge -2, SMILES O=C([O-])/C=C/C(=O)[O-]
- L-arginine (MNXM739527; chebi:32682), C6H15N4O2, charge 1, SMILES NC(=[NH2+])NCCC[C@H]([NH3+])C(=O)[O-]
- Argininosuccinic acid (MNXM722743; chebi:184023), C10H18N4O6, charge 0, SMILES N/C(=N\CCC[C@H](N)C(=O)O)N[C@@H](CC(=O)O)C(=O)O

The same reaction in each source database:
- BiGG: L-Arginine + Fumarate = N(omega)-(L-Arginino)succinate
- KEGG: N-(L-Arginino)succinate <=> Fumarate + L-Arginine
- MetaCyc: L-arginino-succinate <=> L-arginine + fumarate
- Rhea: 2-(N(omega)-L-arginino)succinate = fumarate + L-arginine
- SABIO-RK: N(omega)-(L-Arginino)succinate = L-Arginine + Fumarate
- ModelSEED: L-Argininosuccinate = L-Arginine + Fumarate
- ModelSEED: N(omega)-(L-Arginino)succinate = L-Arginine + Fumarate
- VMH: N(omega)-(L-Arginino)succinate => Fumarate + L-arginine

Names: Argininosuccinate lyase; 2-(Nomega-L-arginino)succinate arginine-lyase (fumarate-forming); 2-(omega-N-L-arginino)succinate arginine-lyase (fumarate-forming); ARGSL; N-(L-Argininosuccinate) arginie-lyase; N-(L-argininosuccinate) arginine-lyase; R01086; arginine-succinate lyase; argininosuccinate lyase; argininosuccinatelyase; argininosuccinic acid lyase; arginosuccinase; omega-N-(L-arginino)succinate arginine-lyase; ARGSUCCINLYA-RXN.d
EC numbers: 4.3.2.1 (argininosuccinate lyase)
Source identifiers: BiGG ARGSL, KEGG R01086, MetaCyc ARGSUCCINLYA-RXN, Rhea 24020, SABIO-RK 573, ModelSEED rxn00802, ModelSEED rxn27716, ModelSEED rxn29990, VMH ARGSL
MetaNetX MNXR138059
